Organism: Homo sapiens
Source: miRTarBase
Content: experimentally tested microRNA to target interactions; genes are those of the organism named

Weak evidence from HITS-CLIP, PMID 19536157 (7):
- ARHGAP40 (Rho GTPase activating protein 40)
- DAO (D-amino acid oxidase)
- HLA-B (major histocompatibility complex, class I, B)
- SLC2A8 (solute carrier family 2 member 8)
- SLC39A11 (solute carrier family 39 member 11)
- STAC (SH3 and cysteine rich domain)
- ZSCAN25 (zinc finger and SCAN domain containing 25)

Weak evidence from HITS-CLIP, PMID 23313552 (4):
SERPINH1, PCP4L1, COX6B1, PHLDA2

Weak evidence from HITS-CLIP, PMID 23824327 (12):
ASB6, ELK1, ESRRG, GDE1, LLGL1, MED28, POU2F3, PTDSS2, RAD54L2, SFT2D2, TET3, TIAL1

Weak evidence from HITS-CLIP, PMID 27418678 (1):
MATCAP1

Weak evidence from HITS-CLIP, PMID 28735896 (1):
MAN2B2

Weak evidence from PAR-CLIP, PMID 20371350 (10):
ANKRD13B, CACNA1C, CDK2, DMRT2, NF2, RNF4, SAMD4B, TAF8, TSKU, ZNF703

Weak evidence from PAR-CLIP, PMID 21572407 (1):
PRELID1

Weak evidence from PAR-CLIP, PMID 22012620 (2):
- FADS6 (fatty acid desaturase 6)
- PODXL (podocalyxin like)

Weak evidence from PAR-CLIP, PMID 22100165 (3):
- RGS6 (regulator of G protein signaling 6)
- TFPI (tissue factor pathway inhibitor)
- TIMM8B (translocase of inner mitochondrial membrane 8 homolog B)

Weak evidence from PAR-CLIP, PMID 23446348 (2):
- ATP8B1 (ATPase phospholipid transporting 8B1)
- SPTBN2 (spectrin beta, non-erythrocytic 2)

Weak evidence from PAR-CLIP, PMID 23592263 (25):
NDOR1 TMEM63C KBTBD12 CHAC1 PLXND1 PRRC2B RTBDN SLC27A1 SYNGR2 UNK MAP3K9 PHF19 TMEM91 SLC35H1 PPP1R11 HIC2 VAV3 VPS37C CCNF MYL12A HMOX1 FARSA TMEM109 CDCA8 POM121C

Weak evidence from PAR-CLIP, PMID 26701625 (39):
- ABL1 (ABL proto-oncogene 1, non-receptor tyrosine kinase)
- PTPA (protein phosphatase 2 phosphatase activator)
- AKT1S1 (AKT1 substrate 1)
- ZC3H7B (zinc finger CCCH-type containing 7B)
- ADGRL1 (adhesion G protein-coupled receptor L1)
- CLDN4 (claudin 4)
- COL1A1 (collagen type I alpha 1 chain)
- SOCS7 (suppressor of cytokine signaling 7)
- NECTIN1 (nectin cell adhesion molecule 1)
- NAA40 (N-alpha-acetyltransferase 40, NatD catalytic subunit)
- DLG5 (discs large MAGUK scaffold protein 5)
- BARX2 (BARX homeobox 2)
- FSCN1 (fascin actin-bundling protein 1)
- CDC37 (cell division cycle 37, HSP90 cochaperone)
- ZBTB46 (zinc finger and BTB domain containing 46)
- MAPKAPK2 (MAPK activated protein kinase 2)
- KCNH2 (potassium voltage-gated channel subfamily H member 2)
- NFIC (nuclear factor I C)
- NFIX (nuclear factor I X)
- SLC7A1 (solute carrier family 7 member 1)
- INAFM1 (InaF motif containing 1)
- RNF40 (ring finger protein 40)
- CBX6 (chromobox 6)
- CAPN15 (calpain 15)
- FBXW8 (F-box and WD repeat domain containing 8)
- INTS3 (integrator complex subunit 3)
- PEX26 (peroxisomal biogenesis factor 26)
- U2AF2 (U2 small nuclear RNA auxiliary factor 2)
- FGF19 (fibroblast growth factor 19)
- REXO1 (RNA exonuclease 1 homolog)
- XPC (XPC complex subunit, DNA damage recognition and repair factor)
- TFAP4 (transcription factor AP-4)
- FOXJ2 (forkhead box J2)
- PKM (pyruvate kinase M1/2)
- MAP1S (microtubule associated protein 1S)
- FOXK1 (forkhead box K1)
- NCKAP5L (NCK associated protein 5 like)
- TRIM28 (tripartite motif containing 28)
- TRAF7 (TNF receptor associated factor 7)

Weak evidence from PAR-CLIP, PMID 27292025 (12):
ORC6 ABCG8 MYBL2 MDK SLC12A7 UBALD2 SLC10A3 KDM6B H2AC19 H2AC18 SKI KLK4

microRNA: hsa-miR-5001-5p
